A pathway curated in 12 organisms.

Sub-pathway: acetoacetate from (S)-3-hydroxy-3-methylglutaryl-CoA
Step 1 of 1:
- Hydroxymethylglutaryl-CoA lyase, mitochondrial (EC 4.1.3.4), 8 proteins: (3S)-3-hydroxy-3-methylglutaryl-CoA = acetoacetate + acetyl-CoA
- 3-hydroxy-3-methylglutaryl-CoA lyase, cytoplasmic (EC 4.1.3.4), 4 proteins: (3S)-3-hydroxy-3-methylglutaryl-CoA = acetoacetate + acetyl-CoA
- Hydroxymethylglutaryl-CoA lyase YngG (EC 4.1.3.4), 1 protein: (3S)-3-hydroxy-3-methylglutaryl-CoA = acetoacetate + acetyl-CoA
- Hydroxymethylglutaryl-CoA lyase (EC 4.1.3.4), 1 protein: (3S)-3-hydroxy-3-methylglutaryl-CoA = acetoacetate + acetyl-CoA
- 3-hydroxy-3-isohexenylglutaryl-CoA/hydroxy-methylglutaryl-CoA lyase (EC 4.1.3.26, 4.1.3.4), 1 protein: 3-hydroxy-3-(4-methylpent-3-en-1-yl)glutaryl-CoA = 7-methyl-3-oxooct-6-enoyl-CoA + acetate; (3S)-3-hydroxy-3-methylglutaryl-CoA = acetoacetate + acetyl-CoA

Pathway: (S)-3-hydroxy-3-methylglutaryl-CoA degradation (metabolic intermediate metabolism).
